Transcription Analysis of the THBS2 Gene through Regulation by Potential Noncoding Diagnostic Biomarkers and Oncogenes of Gastric Cancer in the ECM-Receptor Interaction Signaling Pathway: Integrated System Biology and Experimental Investigation
Transcription Analysis of the THBS2 Gene through Regulation by Potential Noncoding Diagnostic Biomarkers and Oncogenes of Gastric Cancer in the ECM-Receptor Interaction Signaling Pathway: Integrated System Biology and Experimental Investigation. Ali Barani, et al. Int J Genomics. 2023;2023:5583231. PMC10756743, F5

miRNA and lncRNA interaction analysis of THBS2. Based on the miRWalk database, miRNA interaction analysis was performed. miR-4677-5p has the strongest interaction with the 3′UTR area of THBS2. In addition, lncRNAs LINC01215, TSIX, and BAIAP2-AS1 have direct interaction with THBS2 mRNA, based on the lncRNA interaction analysis using lncRRIsearch database. However, there is no interaction between miRNAs and lncRNAs in this network.

Automatic matches of the figure's words to Homo sapiens gene names (unchecked): TSIX, LINC01215, THBS2
